# KCNE1-KCNH2 complex

Organism: Homo sapiens
Source: CORUM
Cell line: transfected CHO cells
Purification: affinity chromatography technology
Reference: PMID 9230439

Subunits (2):
- KCNH2 (potassium voltage-gated channel subfamily H member 2): Voltage-gated inwardly rectifying potassium channel KCNH2
- KCNE1 (potassium voltage-gated channel subfamily E regulatory subunit 1): Potassium voltage-gated channel subfamily E member 1

Synonyms: Mink-ERG complex
Functions: voltage-gated potassium channel activity; voltage-gated potassium channel complex; potassium ion transmembrane transport; voltage-gated potassium channel activity involved in cardiac muscle cell action potential repolarization
